Category: Islet
Organism: Homo sapiens
Source: UniProt tissue, tissue

Members (3):
- ADCY8, RPGRIP1L, WFS1